Curated chemical-gene interactions, Comparative Toxicogenomics Database
Organism: Cricetinae

Interactions in context:
- the compound inhibits the reaction [Mercuric Chloride results in increased phosphorylation of AKT1 protein] (PMID 16731823)
- the compound inhibits the reaction [Methylmercury Compounds results in increased phosphorylation of AKT1 protein] (PMID 16731823)

Compound: Acetylcysteine (MeSH D000111)
